Esrrb (MGI:MGI:1346832)
Organism: Mus musculus
Type: Gene Ontology causal activity model

Annotated activities:
- Esrrb acts causally upstream of or within in utero embryonic development [PMID 9285590]
- Esrrb acts causally upstream of or within embryonic placenta development (results in development of trophectoderm) [PMID 9285590]
- Esrrb acts causally upstream of or within trophectodermal cellular morphogenesis (occurs in trophectoderm) [PMID 9285590]
- Esrrb acts causally upstream of or within trophectodermal cell proliferation (occurs in trophectoderm; acts on population of trophoblast cell) [PMID 9285590]
- Esrrb acts causally upstream of or within positive regulation of transcription by RNA polymerase II [PMID 22977234]
- Esrrb acts causally upstream of or within stem cell population maintenance (acts on population of epiblast cell) [PMID 16767105]